Organism: Yersinia pestis bv. Antiqua (strain Nepal516)

Sub-pathway: D-glyceraldehyde 3-phosphate and acetaldehyde from 2-deoxy-alpha-D-ribose 1-phosphate
Step 1 of 2: Phosphopentomutase, gene deoB (YPN_0310), UniProt Q1CMY8, EC 5.4.2.7
  2-deoxy-alpha-D-ribose 1-phosphate = 2-deoxy-D-ribose 5-phosphate [RHEA:27658]
  alpha-D-ribose 1-phosphate = D-ribose 5-phosphate [RHEA:18793]
  Cofactors: Mn(2+)
  Location: Cytoplasm
  Function: Isomerase that catalyzes the conversion of deoxy-ribose 1-phosphate (dRib-1-P) and ribose 1-phosphate (Rib-1-P) to deoxy-ribose 5-phosphate (dRib-5-P) and ribose 5-phosphate (Rib-5-P), respectively.
  Evidence for the pathway: by sequence model
Step 2 of 2: Deoxyribose-phosphate aldolase, gene deoC (YPN_2656), UniProt Q1CG96, EC 4.1.2.4
  2-deoxy-D-ribose 5-phosphate = D-glyceraldehyde 3-phosphate + acetaldehyde [RHEA:12821]
  Location: Cytoplasm
  Function: Catalyzes a reversible aldol reaction between acetaldehyde and D-glyceraldehyde 3-phosphate to generate 2-deoxy-D-ribose 5-phosphate.
  Evidence for the pathway: by sequence model

Pathway: 2-deoxy-D-ribose 1-phosphate degradation (carbohydrate degradation) in Yersinia pestis bv. Antiqua (strain Nepal516).
